Ortholog: Fer3-like protein
KEGG ortholog K22400
Symbol: FERD3L

## Genes in model organisms
Homo sapiens (human): FERD3L
Mus musculus (house mouse): Ferd3l
Drosophila melanogaster (fruit fly): Fer3
